a 1,1-dimethyl-3-phenylurea (cpd39181) in ModelSEED biochemistry

formula C9H10N2OR2, charge 0; SMILES *c1ccc(NC(=O)N(C)C)cc1*

Synonyms: 3-(3,4-substituted-phenyl)-1,1-dimethylureas; N'-(3,4-substituted-phenyl)-N,N-dimethylurea; N'-(3,4-substituted-phenyl)-N,N-dimethylureas; a 1,1-dimethyl-3-phenylurea compound; an N,N-dimethyl-N'-phenylurea compound

MetaCyc 11-Dimethyl-3-Phenylureas; ChEBI 157693

Consumed in:
- O2 + 2 H+ + a 1,1-dimethyl-3-phenylurea + 2 reduced [2Fe-2S]-[ferredoxin] <=> H2O + Formaldehyde + a 1-methyl-3-phenylurea + 2 oxidized [2Fe-2S]-[ferredoxin] (rxn55942)
- O2 + 2 H+ + 2 Reduced-ferredoxins + a 1,1-dimethyl-3-phenylurea <=> H2O + Formaldehyde + 2 Oxidized-ferredoxins + a 1-methyl-3-phenylurea (rxn60690)